Organism: Escherichia coli O127:H6 (strain E2348/69 / EPEC)

Sub-pathway: D-xylulose 5-phosphate from L-ascorbate
Step 1 of 4: Probable L-ascorbate-6-phosphate lactonase UlaG, gene ulaG (E2348C_4515), UniProt B7UQK1, EC 3.1.1.-
  L-ascorbate 6-phosphate + H2O = 3-dehydro-L-gulonate 6-phosphate [RHEA:28803]
  Cofactors: a divalent metal cation
  Location: Cytoplasm
  Function: Probably catalyzes the hydrolysis of L-ascorbate-6-P into 3-keto-L-gulonate-6-P. Is essential for L-ascorbate utilization under anaerobic conditions.
  Evidence for the pathway: by sequence model
Step 2 of 4: 3-keto-L-gulonate-6-phosphate decarboxylase UlaD, gene ulaD (E2348C_4519), UniProt B7UQK5, EC 4.1.1.85
  3-dehydro-L-gulonate 6-phosphate + H(+) = L-xylulose 5-phosphate + CO2 [RHEA:14353]
  Cofactors: Mg(2+)
  Evidence for the pathway: by sequence model
Step 3 of 4: L-ribulose-5-phosphate 3-epimerase UlaE, gene ulaE (E2348C_4520), UniProt B7UQK6, EC 5.1.3.22
  L-ribulose 5-phosphate = L-xylulose 5-phosphate [RHEA:18497]
  Function: Catalyzes the isomerization of L-xylulose-5-phosphate to L-ribulose-5-phosphate. Is involved in the anaerobic L-ascorbate utilization.
  Evidence for the pathway: by sequence model

Pathway: L-ascorbate degradation (cofactor degradation) in Escherichia coli O127:H6 (strain E2348/69 / EPEC).
